iEC1368_DH5a: Alternate Carbon Metabolism (part 2 of 2)
Organism: Escherichia coli DH5[alpha]
199 reactions and 176 genes.
The model file names no subsystems; reactions are grouped by the subsystem or pathway that their identifiers have in BiGG, VMH, KEGG or MetaCyc, so a group may be only a fragment of its pathway.

101. Diacetylchitobiose-6-phosphate hydrolase (DC6PH)
   Diacetylchitobiose-6-phosphate + H2O => N-Acetyl-D-glucosamine 6-phosphate + N-Acetyl-D-glucosamine  (cytosol)
   Genes: ChbF
   MetaNetX MNXR96671

102. Cytidine hydrolase (CYTDH), EC 3.2.2.3, 3.2.2.8
   Cytidine + H2O => Cytosine + D-Ribose  (cytosol)
   Genes: RihB or RihA or RihC
   Rhea 27958, 27959; KEGG R02137; MetaNetX MNXR97040

103. 2,3-diaminopropionate amonnia lyase (DAPAL), EC 4.3.1.15
   2,3-diaminopropionate + H2O => 2 Ammonium + Pyruvate  (cytosol)
   Genes: YgeX
   Rhea 22085, 22087; KEGG R00195; MetaNetX MNXR97138

104. Dihydropteridine reductase (DHPTDNR), EC 1.5.1.34
   6,7-Dihydropteridine + 3 H+ + NADPH => NADP+ + 5,6,7,8-tetrahydropteridine  (cytosol)
   Genes: NfsB
   Rhea 17867, 17866; KEGG R07355; MetaNetX MNXR97443 Closed in the default model.

105. Dihydropteridine reductase (NADH) (DHPTDNRN), EC 1.5.1.34
   6,7-Dihydropteridine + 3 H+ + NADH => NAD+ + 5,6,7,8-tetrahydropteridine  (cytosol)
   Genes: NfsB
   Rhea 17871, 17869; KEGG R07354; MetaNetX MNXR97444 Closed in the default model.

106. 2,5-diketo-D-gluconate reductase (DKGLCNR1)
   2,5-diketo-D-gluconate + H+ + NADPH => 2-Dehydro-L-gulonate + NADP+  (cytosol)
   Genes: DkgB or DkgA
   MetaNetX MNXR97489

107. 2-Dehydro-L-gulonate reductase to gluconate (NADH) (2DGULRGx)
   2-Dehydro-L-gulonate + H+ + NADH => D-Gluconate + NAD+  (cytosol)
   Genes: GhrB
   MetaNetX MNXR94785

108. 5-dehydro-D-gluconate reductase (5DGLCNR), EC 1.1.1.69
   5-Dehydro-D-gluconate + H+ + NADPH <=> D-Gluconate + NADP+  (cytosol)
   Genes: IdnO
   Rhea 23937, 23939; KEGG R01740; MetaNetX MNXR95065

109. Gluconokinase (GNK), EC 2.7.1.12
   ATP + D-Gluconate => 6-Phospho-D-gluconate + ADP + H+  (cytosol)
   Genes: IdnK or GntK
   Rhea 19434, 19436; KEGG R01737; MetaNetX MNXR100390

110. 2-Dehydro-L-gulonate reductase to gluconate (NADPH) (2DGULRGy)
   2-Dehydro-L-gulonate + H+ + NADPH => D-Gluconate + NADP+  (cytosol)
   Genes: GhrB
   MetaNetX MNXR94786

111. 2-dehydro-L-gulonate reductase (NADH) (2DGULRx)
   2-Dehydro-L-gulonate + H+ + NADH => L-Idonate + NAD+  (cytosol)
   Genes: GhrB
   MetaNetX MNXR94787

112. L-idonate 5-dehydrogenase (IDOND), EC 1.1.1.264, 1.1.1.366
   5-Dehydro-D-gluconate + H+ + NADH <=> L-Idonate + NAD+  (cytosol)
   Genes: IdnD
   Rhea 21175, 21173; KEGG R05683; MetaNetX MNXR100801

113. 2-dehydro-L-gulonate reductase (NADPH) (2DGULRy)
   2-Dehydro-L-gulonate + H+ + NADPH => L-Idonate + NADP+  (cytosol)
   Genes: GhrB
   MetaNetX MNXR94788

114. 2,5-diketo-D-gluconate reductase (NADH) (DKGLCNR2x)
   2,5-diketo-D-gluconate + H+ + NADH => 5-Dehydro-D-gluconate + NAD+  (cytosol)
   Genes: GhrB
   Rhea 30103, 30105; MetaNetX MNXR97490

115. L-indonate 5-dehydrogenase (NADP) (IDOND2), EC 1.1.1.264
   5-Dehydro-D-gluconate + H+ + NADPH => L-Idonate + NADP+  (cytosol)
   Genes: IdnD
   Rhea 21176, 21179; KEGG R05684; MetaNetX MNXR100802

116. 2,3 dioxo-L-gulonate reductase (DOGULNR), EC 1.1.1.130
   2,3-Dioxo-L-gulonate + H+ + NADH => 3-Dehydro-L-gulonate + NAD+  (cytosol)
   Genes: YiaK
   Rhea 21927, 21925; KEGG R02637; MetaNetX MNXR97688

117. 3-keto-L-gulonate kinase (3KGK), EC 2.7.1.53
   3-Dehydro-L-gulonate + ATP => 3-keto-L-gulonate-6-phosphate + ADP + H+  (cytosol)
   Genes: LyxK
   Rhea 28222, 28223; KEGG R07127; MetaNetX MNXR94909

118. 2,5-diketo-D-gluconate reductase (NADPH) (DKGLCNR2y), EC 1.1.1.215
   2,5-diketo-D-gluconate + H+ + NADPH => 5-Dehydro-D-gluconate + NADP+  (cytosol)
   Genes: GhrB
   Rhea 27637, 27635; KEGG R08879; MetaNetX MNXR97491

119. D(-)-tartrate dehydratase (DTARTD), EC 4.2.1.81
   D-tartrate => H2O + Oxaloacetate  (cytosol)
   Genes: FumB
   Rhea 18289, 18291; KEGG R00340; MetaNetX MNXR97802

120. L-fucose isomerase (FCI), EC 5.3.1.3
   L-Fucose <=> L-fuculose  (cytosol)
   Genes: FucI
   MetaNetX MNXR99468

121. L-fuculokinase (FCLK), EC 2.7.1.51
   ATP + L-fuculose => ADP + L-Fuculose 1-phosphate + H+  (cytosol)
   Genes: FucK
   Rhea 12376, 12378; KEGG R03241; MetaNetX MNXR99469

122. Fructose-1-phosphate kinase (FRUK), EC 2.7.1.56
   ATP + D-Fructose 1-phosphate => ADP + D-Fructose 1,6-bisphosphate + H+  (cytosol)
   Genes: FruK
   Rhea 14216, 14213; MetaNetX MNXR99652

123. Fructoselysine 3-epimerase (FRULYSE)
   Psicoselysine <=> Fructoselysine  (cytosol)
   Genes: FrlC
   Rhea 28391, 28390; MetaNetX MNXR99654

124. Fructoselysine Kinase (FRULYSK)
   ATP + Fructoselysine => ADP + Fructoselysine Phosphate + H+  (cytosol)
   Genes: FrlD
   MetaNetX MNXR99655

125. Glycerol-2-phosphate phosphatase (G2PP), EC 3.1.3.19
   Glycerol 2-phosphate + H2O => Glycerol + Phosphate  (cytosol)
   Genes: SuhB
   Rhea 13106, 13108; KEGG R01043; MetaNetX MNXR99852

126. Beta-fructofuranosidase (FFSD), EC 3.2.1.26
   H2O + Sucrose 6-phosphate => D-Fructose + D-Glucose 6-phosphate  (cytosol)
   KEGG R03921; MetaNetX MNXR99590

127. Glycerol 2-phosphate phosphatase (periplasmic) (G2PPpp), EC 3.1.3.19
   Glycerol 2-phosphate + H2O => Glycerol + Phosphate  (periplasm)
   Genes: AphA
   Rhea 13106, 13108; KEGG R01043; MetaNetX MNXR99852

128. Galactarate dehydratase (GALCTD), EC 4.2.1.42
   D-Galactarate => 5-Dehydro-4-deoxy-D-glucarate + H2O  (cytosol)
   Genes: GarD
   Rhea 16008, 16006; KEGG R05608; MetaNetX MNXR99955

129. 5-dehydro-4-deoxyglucarate aldolase (GLCRAL), EC 4.1.2.20
   5-Dehydro-4-deoxy-D-glucarate => 2-Hydroxy-3-oxopropanoate + Pyruvate  (cytosol)
   Genes: GarL
   Rhea 27727, 27726; KEGG R02754; MetaNetX MNXR100219

130. Hydroxypyruvate isomerase (HPYRI), EC 5.3.1.22
   Hydroxypyruvate <=> 2-Hydroxy-3-oxopropanoate  (cytosol)
   Genes: Hyi
   Rhea 11955, 11954; KEGG R01394; MetaNetX MNXR100692

131. Tartronate semialdehyde reductase (TRSARr), EC 1.1.1.60
   2-Hydroxy-3-oxopropanoate + H+ + NADH <=> (R)-Glycerate + NAD+  (cytosol)
   Genes: GlxR or GarR
   Rhea 18846, 18845; KEGG R01745; MetaNetX MNXR100682

132. L-galactonate oxidoreductase (GALCTLO), EC 1.1.1.
   L-Galactonate + NAD+ => H+ + NADH + D-Tagaturonate  (cytosol)
   Genes: YjjN
   Rhea 30184, 30186; MetaNetX MNXR99956

133. Glucuronate isomerase (D-galacturonate) (GUI2), EC 5.3.1.12
   D-Galacturonate <=> D-Tagaturonate  (cytosol)
   Genes: UxaC
   KEGG R01983; MetaNetX MNXR100469

134. Tagaturonate reductase (TAGURr), EC 1.1.1.58
   D-Altronate + NAD+ <=> H+ + NADH + D-Tagaturonate  (cytosol)
   Genes: UxaB
   Rhea 17816, 17814; KEGG R02555; MetaNetX MNXR104710

135. Galactonate dehydratase (GALCTND), EC 4.2.1.140, 4.2.1.6
   D-Galactonate => 2-Dehydro-3-deoxy-D-galactonate + H2O  (cytosol)
   Genes: DgoD
   Rhea 18651, 18652; KEGG R03033; MetaNetX MNXR99957

136. 2-dehydro-3-deoxygalactonokinase (DDGALK), EC 2.7.1.58, 2.7.1.178
   2-Dehydro-3-deoxy-D-galactonate + ATP => 2-Dehydro-3-deoxy-D-galactonate 6-phosphate + ADP + H+  (cytosol)
   Genes: DgoK
   Rhea 16527, 16525; KEGG R03387; MetaNetX MNXR97213

137. Aldose-1-epimerase (GALM2pp), EC 5.1.3.3
   Beta D-Galactose => D-Galactose  (periplasm)
   Genes: GalM
   Rhea 28677, 28675; MetaNetX MNXR99987

138. A-galactosidase (melibiose) (GALS3), EC 3.2.1.22
   H2O + Melibiose => D-Galactose + D-Glucose  (cytosol)
   Genes: MelA
   MetaNetX MNXR138470

139. Galactokinase (GALKr), EC 2.7.1.6
   ATP + D-Galactose <=> ADP + Alpha-D-Galactose 1-phosphate + H+  (cytosol)
   Genes: WcaK or GalK
   Rhea 13556, 13554; KEGG R01092; MetaNetX MNXR99985

140. Glucarate dehydratase (GLCRD), EC 4.2.1.40
   D-Glucarate => 5-Dehydro-4-deoxy-D-glucarate + H2O  (cytosol)
   Genes: GudX or GudD
   Rhea 14574, 14576; KEGG R02752; MetaNetX MNXR100220

141. Glucuronate isomerase (D-glucuronate) (GUI1), EC 5.3.1.12
   D-Glucuronate <=> D-Fructuronate  (cytosol)
   Genes: UxaC
   Rhea 13051, 13050; KEGG R01482; MetaNetX MNXR100468

142. Mannonate oxidoreductase (MANAO), EC 1.1.1.57
   D-Mannonate + NAD+ <=> D-Fructuronate + H+ + NADH  (cytosol)
   Genes: UxuB
   Rhea 15729, 15732; KEGG R02454; MetaNetX MNXR101389

143. Galactitol-1-phosphate dehydrogenase (GLTPD), EC 1.1.1.251
   Galactitol 1-phosphate + NAD+ <=> H+ + NADH + D-Tagatose 6-phosphate  (cytosol)
   Genes: GatD
   KEGG R05571; MetaNetX MNXR100275

144. Phosphofructokinase (PFK_2), EC 2.7.1.11, 2.7.1.144, 2.7.1.56
   ATP + D-Tagatose 6-phosphate => ADP + H+ + D-Tagatose 1,6-biphosphate  (cytosol)
   Genes: PfkA
   Rhea 12420, 12421; KEGG R03236; MetaNetX MNXR102509

145. Hydroxypyruvate reductase (NADH) (HPYRRx), EC 1.1.1.26, 1.1.1.29, 1.1.1.81
   H+ + Hydroxypyruvate + NADH => (R)-Glycerate + NAD+  (cytosol)
   Genes: GhrA or GhrB
   Rhea 17906, 17907; KEGG R01388; MetaNetX MNXR100325

146. Hydroxypyruvate reductase (NADPH) (HPYRRy), EC 1.1.1.79, 1.1.1.81
   H+ + Hydroxypyruvate + NADPH => (R)-Glycerate + NADP+  (cytosol)
   Genes: GhrA or GhrB
   Rhea 18660, 18659; KEGG R01392; MetaNetX MNXR100336

147. B-galactosidase (LACZ), EC 3.2.1.23, 3.2.1.108
   H2O + Lactose => D-Galactose + D-Glucose  (cytosol)
   Genes: LacZ
   Rhea 10077, 10078; KEGG R06114, R01100; MetaNetX MNXR101000

148. B-galactosidase (LACZpp), EC 3.2.1.23, 3.2.1.108
   H2O + Lactose => D-Galactose + D-Glucose  (periplasm)
   Genes: BglX
   Rhea 10077, 10078; KEGG R06114, R01100; MetaNetX MNXR101000

149. Lyxose isomerase (LYXI), EC 5.3.1.-
   L-Lyxose => L-Xylulose  (cytosol)
   Genes: RhaA
   KEGG R01906; MetaNetX MNXR138561

150. L-xylulokinase (XYLK2), EC 2.7.1.53
   ATP + L-Xylulose => ADP + H+ + L-Xylulose 5-phosphate  (cytosol)
   Genes: AraB or LyxK
   Rhea 18871, 18872; KEGG R01901; MetaNetX MNXR138925

151. Malate decarboxylating oxidoreductase (decarboxylating) (MALDDH), EC 1.1.1.83
   D-Malate + NAD+ => CO2 + NADH + Pyruvate  (cytosol)
   Genes: DmlA
   Rhea 18366, 18365; KEGG R00215; MetaNetX MNXR101339

152. 2-O-alpha-mannosyl-6-phosphate-D-glycerate hydrolase (MANPGH), EC 3.2.1.170
   H2O + 2(alpha-D-Mannosyl-6-phosphate)-D-glycerate => (R)-Glycerate + D-Mannose 6-phosphate  (cytosol)
   Genes: MngB
   KEGG R09645; MetaNetX MNXR101397

153. Mannose 6-phosphate phosphatase (MN6PP)
   H2O + D-Mannose 6-phosphate => D-Mannose + Phosphate  (cytosol)
   Genes: YbiV
   Rhea 28556, 28557; MetaNetX MNXR101671

154. Hexokinase (D-mannose:ATP) (HEX4), EC 2.7.1.1, 2.7.1.7
   ATP + D-Mannose => ADP + H+ + D-Mannose 6-phosphate  (cytosol)
   Rhea 11028, 11030; KEGG R01326; MetaNetX MNXR95795

155. Phosphomannomutase (PMANM), EC 5.4.2.8
   D-Mannose 1-phosphate <=> D-Mannose 6-phosphate  (cytosol)
   Genes: CpsG
   Rhea 11141, 11143; KEGG R01818; MetaNetX MNXR101729

156. 2-methylcitrate dehydratase (MCITD), EC 4.2.1.79
   2-Methylcitrate => Cis-2-Methylaconitate + H2O  (cytosol)
   Genes: PrpD
   Rhea 17725, 17728; KEGG R04424; MetaNetX MNXR101413

157. 2-methylisocitrate dehydratase (MICITDr_copy1), EC 4.2.1.99
   Cis-2-Methylaconitate + H2O <=> Methylisocitrate  (cytosol)
   Genes: AcnB
   Rhea 17943, 17944; KEGG R04425; MetaNetX MNXR101580

158. 2-methylisocitrate dehydratase (MICITDr_copy2), EC 4.2.1.99
   Cis-2-Methylaconitate + H2O => Methylisocitrate  (cytosol)
   Genes: AcnB
   Rhea 17943, 17944; KEGG R04425; MetaNetX MNXR101580

159. D-mannonate hydrolyase (MNNH), EC 4.2.1.8
   D-Mannonate => 2-Dehydro-3-deoxy-D-gluconate + H2O  (cytosol)
   Genes: UxuA
   Rhea 20098, 20097; KEGG R05606; MetaNetX MNXR138624

160. 2-Oxobutanoate formate lyase (OBTFL), EC 2.3.1.54
   2-Oxobutanoate + CoA => Formate + Propanoyl-CoA  (cytosol)
   Genes: ((PflA and PflB) and YfiD) or (PflA and PflB) or (PflA and TdcE)
   Rhea 28055, 28056; KEGG R06987; MetaNetX MNXR102135

161. Formyl-CoA Transferase (FORCT), EC 2.8.3.16
   Formyl-CoA(4-) + Oxalate <=> Formate + Oxalyl-CoA  (cytosol)
   Genes: Frc
   Rhea 16546, 16545; KEGG R07290; MetaNetX MNXR99616

162. Oxalyl-CoA decarboxylase (OXCDC), EC 4.1.1.8
   H+ + Oxalyl-CoA => CO2 + Formyl-CoA(4-)  (cytosol)
   Genes: Oxc
   Rhea 19335, 19336; KEGG R01908; MetaNetX MNXR102239

163. Phytase (periplasm) (PHYTSpp)
   6 H2O + Myo-Inositol hexakisphosphate => Myo-Inositol + 6 Phosphate  (periplasm)
   Genes: AppA
   MetaNetX MNXR102659

164. Phosphoglycolate phosphatase (PGLYCP), EC 3.1.3.18
   2-Phosphoglycolate + H2O => Glycolate + Phosphate  (cytosol)
   Genes: Gph
   Rhea 14369, 14371; KEGG R01334; MetaNetX MNXR102543

165. Glycolate oxidase (GLYCTO2)
   Glycolate + Ubiquinone-8 => Glyoxylate + Ubiquinol-8  (cytosol)
   Genes: GlcD and GlcF and GlcE
   MetaNetX MNXR100339

166. Glycolate oxidase (GLYCTO3)
   Glycolate + Menaquinone 8 => Glyoxylate + Menaquinol 8  (cytosol)
   Genes: GlcD and GlcF and GlcE
   MetaNetX MNXR100340

167. Glycolate oxidase (GLYCTO4)
   2-Demethylmenaquinone 8 + Glycolate => 2-Demethylmenaquinol 8 + Glyoxylate  (cytosol)
   Genes: GlcD and GlcF and GlcE
   MetaNetX MNXR100341

168. Phosphopentomutase 2 (deoxyribose) (PPM2), EC 5.4.2.7
   2-Deoxy-D-ribose 1-phosphate <=> 2-Deoxy-D-ribose 5-phosphate  (cytosol)
   Genes: DeoB
   Rhea 25208, 27660; KEGG R02749; MetaNetX MNXR103116

169. Deoxyribose-phosphate aldolase (DRPA), EC 4.1.2.4
   2-Deoxy-D-ribose 5-phosphate => Acetaldehyde + Glyceraldehyde 3-phosphate  (cytosol)
   Genes: DeoC
   Rhea 12823, 12822; KEGG R01066; MetaNetX MNXR97787

170. Phenylpropanoate Dioxygenase (PPPNDO), EC 1.14.12.19
   H+ + NADH + O2 + Phenylpropanoate => Cis-3-(3-carboxyethyl)-3,5-cyclohexadiene-1,2-diol + NAD+  (cytosol)
   Genes: HcaE and HcaF and HcaC and HcaD
   Rhea 20359, 20357; MetaNetX MNXR103134

171. 2,3-dihydroxyphenylpropionate dehydrogenase (DHPPD), EC 1.3.1.87
   Cis-3-(3-carboxyethyl)-3,5-cyclohexadiene-1,2-diol + NAD+ => 3-(2,3-Dihydroxyphenyl)propanoate + H+ + NADH  (cytosol)
   Genes: HcaB
   Rhea 25065, 25062; MetaNetX MNXR97434

172. Ribose 1-phosphokinase (R1PK)
   ATP + Alpha-D-Ribose 1-phosphate => ADP + H+ + D-Ribose 1,5-bisphosphate  (cytosol)
   Rhea 29776, 29775; MetaNetX MNXR103408

173. Ribose-1,5-bisphosphokinase (R15BPK), EC 2.7.4.23
   ATP + D-Ribose 1,5-bisphosphate => ADP + 5-Phospho-alpha-D-ribose 1-diphosphate  (cytosol)
   Genes: PhnN
   Rhea 20110, 20111; KEGG R06836; MetaNetX MNXR103407

174. Ribose 5-phosphate phosphatase (R5PPpp)
   H2O + Alpha-D-Ribose 5-phosphate => Phosphate + D-Ribose  (periplasm)
   Genes: AphA
   MetaNetX MNXR103410

175. L-rhamnose isomerase (RMI), EC 5.3.1.14
   L-Rhamnose <=> L-Rhamnulose  (cytosol)
   Genes: RhaA
   Rhea 23161, 23163; KEGG R02437; MetaNetX MNXR104038

176. Rhamnulokinase (RMK), EC 2.7.1.5
   ATP + L-Rhamnulose => ADP + H+ + L-Rhamnulose 1-phosphate  (cytosol)
   Genes: RhaB
   Rhea 20119, 20117; KEGG R03014; MetaNetX MNXR104039

177. L(+)-tartrate dehydratase (TARTD), EC 4.2.1.32
   L-tartrate => H2O + Oxaloacetate  (cytosol)
   Genes: TtdA and TtdB
   Rhea 15413, 15416; KEGG R00339; MetaNetX MNXR104718

178. Taurine dioxygenase (TAUDO), EC 1.14.11.17
   2-Oxoglutarate + O2 + Taurine => Aminoacetaldehyde + CO2 + H+ + Sulfite + Succinate  (cytosol)
   Genes: TauD
   Rhea 15909, 15910; KEGG R05320; MetaNetX MNXR104730

179. UDP-N-acetyl-D-galactosamine pyrophosphohydrolase (periplasm) (UACGALPpp), EC 3.6.1.45
   H2O + UDP-N-acetyl-D-galactosamine => N-Acetyl-D-galactosamine 1-phosphate + 2 H+ + UMP  (periplasm)
   Genes: UshA
   MetaNetX MNXR105017

180. N-acetyl-D-galactosamine 1-phosphatase (periplasm) (ACGAL1PPpp), EC 3.1.3.10
   N-Acetyl-D-galactosamine 1-phosphate + H2O => N-Acetyl-D-galactosamine + Phosphate  (periplasm)
   MetaNetX MNXR95233

181. UDP-N-acetyl-D-glucosamine pyrophosphohydrolase (periplasm) (UACGAMPpp), EC 3.6.1.45
   H2O + UDP-N-acetyl-D-glucosamine => N-Acetyl-D-glucosamine 1-phosphate + 2 H+ + UMP  (periplasm)
   Genes: UshA
   MetaNetX MNXR105020

182. N-acetyl-D-glucosamine 1-phosphatase (periplasm) (ACGAM1PPpp), EC 3.1.3.10
   N-Acetyl-D-glucosamine 1-phosphate + H2O => N-Acetyl-D-glucosamine + Phosphate  (periplasm)
   MetaNetX MNXR95245

183. Alpha,alpha-trehalase (periplasm) (TREHpp), EC 3.2.1.28
   H2O + Trehalose => 2 D-Glucose  (periplasm)
   Genes: TreA
   Rhea 20868, 20869; KEGG R00010, R06103; MetaNetX MNXR95163

184. UDPgalactose pyrophosphohydrolase (UDPGALPpp), EC 3.6.1.45
   H2O + UDPgalactose => Alpha-D-Galactose 1-phosphate + 2 H+ + UMP  (periplasm)
   Genes: UshA
   MetaNetX MNXR105060

185. D-galactose 1-phosphatase (GAL1PPpp), EC 3.1.3.94
   Alpha-D-Galactose 1-phosphate + H2O => D-Galactose + Phosphate  (periplasm)
   Genes: Agp
   Rhea 29316, 29317; KEGG R10622; MetaNetX MNXR99922

186. UDPglucose pyrophosphohydrolase (UDPGPpp), EC 3.6.1.8, 3.6.1.45, 3.6.1.9
   H2O + UDPglucose => D-Glucose 1-phosphate + 2 H+ + UMP  (periplasm)
   Genes: UshA
   Rhea 29558, 29557; KEGG R00287; MetaNetX MNXR143430

187. UDP-D-glucuronate pyrophosphohydrolase (periplasm) (UGLCURPpp)
   H2O + UDP-D-glucuronate => D-Glucuronate 1-phosphate + 2 H+ + UMP  (periplasm)
   Genes: UshA
   Rhea 29562, 29559; MetaNetX MNXR105055

188. Glucuronate 1-phosphate phosphatase (periplasm) (GUR1PPpp)
   D-Glucuronate 1-phosphate + H2O => D-Glucuronate + Phosphate  (periplasm)
   MetaNetX MNXR100480

189. Uridine hydrolase (URIH), EC 3.2.2.3
   H2O + Uridine => D-Ribose + Uracil  (cytosol)
   Genes: RihB or RihA or RihC
   Rhea 15580, 15578; KEGG R01080; MetaNetX MNXR105161

190. Xylose isomerase (XYLI1), EC 5.3.1.5
   D-Xylose <=> D-Xylulose  (cytosol)
   Genes: XylA
   Rhea 22818, 22816; KEGG R01432; MetaNetX MNXR105253

191. Xylulokinase (XYLK), EC 2.7.1.17
   ATP + D-Xylulose => ADP + H+ + D-Xylulose 5-phosphate  (cytosol)
   Genes: AraB or XylB
   Rhea 10966, 10965; KEGG R01639; MetaNetX MNXR105255

192. L-fucose isomerase (ARABDI), EC 5.3.1.3
   D Arabinose <=> D-Ribulose  (cytosol)
   Genes: FucI
   Rhea 13849, 13852; KEGG R01577; MetaNetX MNXR95909

193. 2-dehydro-D-gluconate reductase (NADH) (2DGLCNRx)
   2-Dehydro-D-gluconate + H+ + NADH => D-Gluconate + NAD+  (cytosol)
   Genes: GhrB
   Rhea 27912, 27911; MetaNetX MNXR94783

194. 2-dehydro-D-gluconate reductase (NADPH) (2DGLCNRy), EC 1.1.1.215
   2-Dehydro-D-gluconate + H+ + NADPH => D-Gluconate + NADP+  (cytosol)
   Genes: GhrB
   Rhea 16656, 16655; KEGG R01739; MetaNetX MNXR94784

195. Aldehyde dehydrogenase (phenylacetaldehyde, NAD) (ALDD19xr_copy2), EC 1.2.1.5, 1.2.1.39
   H2O + NAD+ + Phenylacetaldehyde => 2 H+ + NADH + Phenylacetic acid  (cytosol)
   Genes: FeaB
   Rhea 21392, 21395; KEGG R02536; MetaNetX MNXR95743

196. Gamma-glutamyl-gamma aminobutyric acid dehydrogenase (GGGABADr), EC 1.2.1.-
   Gamma-glutamyl-gamma-butyraldehyde + H2O + NADP+ <=> Gamma-glutamyl-gamma aminobutyric acid + 2 H+ + NADPH  (cytosol)
   Genes: PuuC
   Rhea 28410, 28412; KEGG R07418; MetaNetX MNXR100113

197. Gamma-glutamyl-gamma-aminobutyric acid hydrolase (GGGABAH), EC 3.5.1.94
   Gamma-glutamyl-gamma aminobutyric acid + H2O => 4-Aminobutanoate + L-Glutamate  (cytosol)
   Genes: PuuD
   Rhea 19740, 19739; KEGG R07419; MetaNetX MNXR100114

198. Gamma glutamyl putrescine synthase (GGPTRCS), EC 6.3.1.11
   ATP + L-Glutamate + Putrescine => ADP + Gamma-glutamyl-putrescine + H+ + Phosphate  (cytosol)
   Genes: PuuA
   MetaNetX MNXR100132

199. Gamma glutamyl putrescine oxidase (GGPTRCO)
   Gamma-glutamyl-putrescine + H2O + O2 => Gamma-glutamyl-gamma-butyraldehyde + Hydrogen peroxide + Ammonium  (cytosol)
   Genes: PuuB
   MetaNetX MNXR100131